Increased, Induced Mutations in Critical Genes leads to Tumorigenesis, Hepatocellular carcinoma
Key event relationship 346, AOP-Wiki
Upstream event: Increased, Induced Mutations in Critical Genes
Downstream event: Tumorigenesis, Hepatocellular carcinoma

Part of:
- AFB1: Mutagenic Mode-of-Action leading to Hepatocellular Carcinoma (HCC) (AOP 46)

Description:
There is no direct evidence addressing AFB1 induced critical gene mutations and the subsequent progression through AHF to HCC. In general it is clear that chemicals that induce the critical cancer gene mutations have a mutagenic MOA for the adverse outcome pathway for cancer. The cells that are mutant for the critical cancer gene undergo a change in phenotype and clonally expand into pre-neoplastic lesions, some of which go on to form hepatocellular carcinoma (HCC).

Biological plausibility:
AFB1 can induce mutations in a wide number of species from bacteria to mammals. The primary mutation induced both in bacteria and mammalian cells is a G:C to T:A transversion, consistent with the pro-mutagenic DNA adducts formed by AFB1 (Foster et al., PNAS 80: 2695-2698 (1983), and also with the mutation observed in the p53 gene from the tumors observed in humans residing in high AFB1 exposure regions.

Empirical evidence:
A mutation in codon 249 in the human p53 gene is observed up to 50% of liver cancers in Qidong, China (Hsu et al., Nature 350: 427-428, 1991) and in Mozambique, areas with high exposure to AFB1. A G:C to T:A transversion in the third base of codon 249 in p53 is observed in up to 75% of HCC in high-incidence areas of China and East Africa (Gouas et al., 2009). This specific mutation is very rare in HCC from no or low aflatoxin areas (Hsu et al., 1991 and Bressac et al. Nature, 350:429-431, 1991). This mutation is also very rare in other types of tumors (Gouas et al., 2009).
Evidence for temporality for mutation and HCC The Dycaico et al. (1996) Big Blue™ rat study and the Chen et al. Big Blue™ neonatal mouse study (2010) show that AFB1 can induce mutation (in a surrogate gene) following a relatively short in vivo exposure time.
The codon 249 mutation is detectable in exposed tissues ahead of cancer development (Gouas et al., Cancer Letters, 286: 29-37, 2009)
In a review of p53 mutation at codon 249 (R249S), Gouas et al., 2009 report that cancer patients have significantly higher levels of DNA fragments circulating in their blood than healthy individuals. Using restriction digestion methods (RFLP-PCR) R249S has been detected in patients from The Gambia, and this was strongly associated with HCC. The presence of this mutation in plasma was linked to the codon 249 p53 mutation in the tumors of individual patients. In addition, using a sensitive and quantitative mass spectrometric method, combined with other molecular techniques, Jackson et al., 2003 were able to detect the R249S mutation in the plasma of patients from The Gambia both before and after clinical diagnosis of HCC (in the same patient) (Jackson et al., 2003). These data provide good evidence of an appropriate temporal sequence of events: induction of the mutation precedes tumor formation.

Uncertainties and inconsistencies:
No data on the relationship between cells with mutations in specific critical genes and the induction of HCC. A substantial body of general information and evidence, is, however available on the etiology of tumors and the involvement of mutations in cancer relevant genes in that etiology.

Quantitative understanding:
Detecting mutation in the critical cancer gene following AFB1 exposure is technically challenging, and the techniques to do this are not widely available. Because there is no quantitative information for the induction of these mutations, there is no data-driven quantitative understanding of the relationship between the AFB1-induced critical cancer gene mutations and HCC.

Taxonomic applicability:
While exposure to AFB1 does result in the formation of HCC in various species, experiments investigating codon 249 mutation in the tumors of nonhuman primates, ducks, rats and squirrels do not show a high frequency of this mutation.
Taxonomic Applicability (of this KER)
e.g., Rats, Mice, Woodchucks, Humans, Monkeys, Birds, Trout, Tree shrews This specific KER has not been directly measured; however, there is indirect evidence for rats, humans, and trout.

References:
All references have been cited elsewhere in the AOP.